SIAH1: innate immunity interactions
Curated in InnateDB. Organism: Homo sapiens.

- AQP1 interacts with SIAH1 (physical association). two hybrid, PMID 25416956
- BCL6 interacts with SIAH1 (physical association). two hybrid, PMID 25416956
- Complex of 3 interactors (ubiquitination reaction; SIAH1 as enzyme, SNCA as enzyme target, UBE2D2 as enzyme). enzymatic study, PMID 18070888
- Complex of 3 interactors (ubiquitination reaction; SIAH1 as enzyme, SNCAIP as enzyme target, UBE2D2 as enzyme). enzymatic study, PMID 15064394
- MYD88 interacts with SIAH1 (physical association). coimmunoprecipitation, epithelial cell, embryonic kidney cell line, PMID 21988832; affinity chromatography technology, PMID 21988832
- SIAH1 interacts with SIAH2 (physical association). anti tag coimmunoprecipitation, kidney cell line, PMID 16899216
- SIAH1 interacts with SNCAIP (physical association). pull down, kidney cell line, PMID 15064394; anti tag coimmunoprecipitation, kidney cell line, PMID 15064394; affinity chromatography technology, PMID 14506261; affinity chromatography technology, PMID 15064394
- TRIM23 interacts with SIAH1 (physical association). two hybrid, PMID 25416956